Pathway: urea cycle
Organism: Medicago truncatula (Barrel medic) (Medicago tribuloides)

Class: Nitrogen metabolism

Sub-pathway: L-ornithine and urea from L-arginine
Step 1 of 1: Arginase, mitochondrial, gene ARGAH (MTR_4g024960), UniProt G7JFU5, EC 3.5.3.1, 3.5.3.11
  L-arginine + H2O = urea + L-ornithine [RHEA:20569] PMID:32754173
  agmatine + H2O = urea + putrescine [RHEA:13929]
  Cofactors: Mn(2+)
  Location: Mitochondrion
  Evidence for the pathway: curator inference (PMID:32754173)
